MNXR203906: reaction in the MetaNetX namespace

Reaction: PMF (MNXM01) [side 1] + 2-methylbutanoate (MNXM9859) [side 1] = PMF (MNXM01) [side 2] + 2-methylbutanoate (MNXM9859) [side 2]
Mass and charge balanced. Transport between compartments.
Compounds:
- PMF (MNXM01; mnx:PMF), H, charge 1, SMILES [H+]
- 2-methylbutanoate (MNXM9859; chebi:48946), C5H9O2, charge -1, SMILES CCC(C)C(=O)[O-]

The same reaction in each source database:
- VMH 2MBUTt2r: h [extracellular] + 2-methylbutyrate [extracellular] => h [cytosol] + 2-methylbutyrate [cytosol]
- VMH 2MBUTt2rpp: h [periplasm] + 2-methylbutyrate [periplasm] => h [cytosol] + 2-methylbutyrate [cytosol]
